Regulation of hepcidin expression (adapted from Silvestri et al.)
Iron metabolism and iron disorders revisited in the hepcidin era. Clara Camaschella, et al. Haematologica. 2020 Feb;105(2):260-272. PMC7012465, F2

The regulation of hepcidin expression (adapted from Silvestri et al.). Schematic representation of a model of hepcidin regulation by two branches of the bone morphogenetic protein (BMP)-SMAD pathway, based on BMP knockout models,,, in (A) iron overload, (B) iron deficiency, (C) erythropoiesis expansion and (D) inflammation. According to a recent study BMP2 and BMP6 work collaboratively in vivo, possibly as a heterodimer. (A) BMP2 produced by liver endothelial cells (LSEC) binds BMP receptor type II, which phosphorylates the BMP receptors type I (ALK3) to activate SMAD1/5/8. The latter associated with SMAD4 translocate to the nucleus to bind BMP responsive elements (BRE) in the hepcidin promoter. In iron overload increased diferric transferrin displaces HFE from transferrin receptor (TFR) 1 to enable iron uptake and stabilizes surface TFR2 potentiating ALK3 signaling. Hemojuvelin (HJV) acts as a BMP co-receptor, while the function of the other hemochromatosis HFE and TFR2 proteins in the pathway activation is still unclear. Iron increases the production of BMP6 by LSEC, thereby activating ALK2 and likely also ALK3 (indicated by a dotted arrow) in the pathway. (B) In iron deficiency TMPRSS6, stabilized on the cell surface, cleaves HJV and inactivates the BMP2-ALK3 branch of the pathway. TFR2 is destabilized by the lack of diferric transferrin and HFE binds TFR1. The BMP6 pathway is inactive in the absence of the ligand and also because ALK2 is inactivated by FKBP12 binding. Together with epigenetic regulation, this suppresses hepcidin expression. (C) Erythropoiesis enhanced by erythropoietin consumes a large amount of iron: low serum iron (and diferric transferrin) suppresses the BMP2-ALK3 pathway, while BMP6 and other BMP are sequestered by erythroferrone (ERFE) released by erythroid cells., The result is hepcidin inhibition. (D) Schematic representation of hepcidin regulation by inflammatory cytokines and of the pathogenesis of anemia of inflammation. Stimulated by inflammation [here indicated by lipopolysaccharide (LPS) through toll-like receptor 4 (TLR4)], macrophages produce interleukin-6 (IL6), which stimulates Janus kinase 2–signal transducer and activator of transcription 3 (JAK2-STAT3) signaling to upregulate hepcidin in association with the BMP-SMAD pathway.

Candidate Homo sapiens genes, from OCR of the figure and alias matching: TF, BMP6, BMP2, HJV, TMPRSS6, TFR2, HFE, SMAD4, SMAD5, SMAD1, TLR4, IL6, ERFE, IL6R, STAT3
Candidate Mus musculus genes, from OCR of the figure and alias matching: te, Bmp6, Bmp2, Hjv, Tmprss6, Tfr2, Hfe, Smad4, Smad5, Smad1, Il6, Erfe, Stat3
